Caption: Effects of SiNPs treatment on the starch and sucrose metabolism pathway in P70 pepper fruits during postharvest storage. This pathway was modified based on the KEGG pathway database (ko00500) and the detected metabolites. The heatmap shows the log₂FC values of differential metabolites in each comparison group (LT-NP vs. LT, LT-NP vs. RT, and LT-NP vs. RT-NP). Red indicates upregulated metabolites, whereas blue indicates downregulated metabolites
Paper: Nano-silicon spraying enhances antioxidant defense and nutritional value in pepper fruits: a metabolomics insight. Yulin Liu, et al. BMC Plant Biol. 2026;26(NA). PMC12997676, F7
Pathway figure: SiNPs treatment on the starch and sucrose metabolism pathway in P70 pepper fruits during postharvest storage
